NPC1L1
Organism: Homo sapiens
Identifier: Q9UHC9
Protein name: NPC1-like intracellular cholesterol transporter 1

Regulation collected from pathway and interaction resources:
SREBF2 (Sterol regulatory element-binding protein 2) induces transcription of NPC1L1 [DoRothEA-A, ExTRI, HTRI, HTRIdb, NTNU.Curated, SIGNOR, TFactS, TRRUST, DoRothEA confidence A; PMID 18080173, 20460578, 20953676, 21123766, 21527728]
HNF4A (Hepatocyte nuclear factor 4-alpha) induces transcription of NPC1L1 [ExTRI, NTNU.Curated, PAZAR, SIGNOR, TFactS, TRRUST, DoRothEA confidence A; PMID 18080173, 20460578, 20953676, 21123766]
PPARA (Peroxisome proliferator-activated receptor alpha) induces transcription of NPC1L1 [ExTRI, NTNU.Curated; PMID 16414355, 20953676]
HNF1A (Hepatocyte nuclear factor 1-alpha) induces transcription of NPC1L1 [ExTRI, NTNU.Curated; PMID 20460578]
NR1H3 (Oxysterols receptor LXR-alpha) induces transcription of NPC1L1 [ExTRI, NTNU.Curated; PMID 16414355]
PPARD (Peroxisome proliferator-activated receptor delta) induces transcription of NPC1L1 [ExTRI, NTNU.Curated; PMID 22729460]
PPARGC1A (Peroxisome proliferator-activated receptor gamma coactivator 1-alpha) induces transcription of NPC1L1 [NTNU.Curated; PMID 20953676]
RXRA (Retinoic acid receptor RXR-alpha) induces transcription of NPC1L1 [NTNU.Curated; PMID 20953676]

Intercellular roles and location: cell surface, extracellular, intracellular, plasma membrane, transmembrane